12 reactions in ModelSEED biochemistry, ordered through shared intermediates.

1. ent-Copalyl-diphosphate lyase (rxn01490): Geranylgeranyl diphosphate => Copalyl diphosphate. EC 5.5.1.13
2. ent-Copalyl-diphosphate diphosphate-lyase [ent-sandaracopimara-8(14),15-diene-forming] (rxn04174): Copalyl diphosphate => PPi + (+)-Sandaracopimaradiene. EC 4.2.3.18, 4.2.3.29
3. 9alpha-Copalyl-diphosphate lyase (decyclizing) (rxn04185): Geranylgeranyl diphosphate => syn-Copalyl diphosphate. EC 5.5.1.14
4. 9alpha-Copalyl-diphosphate diphosphate-lyase (stemar-13-ene-forming) (rxn15980): syn-Copalyl diphosphate <=> PPi + Stemar-13-ene. EC 4.2.3.33
5. 9alpha-Copalyl-diphosphate diphosphate-lyase [stemod-13(17)-ene-forming] (rxn15981): syn-Copalyl diphosphate <=> PPi + Stemod-13(17)-ene. EC 4.2.3.34
6. unnamed reaction (rxn41996): 3 O2 + Stemod-13(17)-ene + 3 Reduced flavin <=> 4 H2O + 4 H+ + 3 Flavin + syn-Stemoden-19-oate. EC 1.14.14.111
7. 9alpha-Copalyl-diphosphate diphosphate-lyase (9beta-pimara-7,15-diene-forming) (rxn15982): syn-Copalyl diphosphate => PPi + 9beta-Pimara-7,15-diene. EC 4.2.3.35
8. ent-Copalyl-diphosphate diphosphate-lyase (ent-cassa-12,15-diene-forming) (rxn15984): Copalyl diphosphate => PPi + ent-Cassa-12,15-diene. EC 4.2.3.28
9. ent-Copalyl-diphosphate diphosphate-lyase [ent-pimara-8(14),15-diene-forming] (rxn15985): Copalyl diphosphate => PPi + ent-Pimara-8(14),15-diene. EC 4.2.3.30
10. syn-stemod-13(17)-en-19-al monooxygenase (rxn42908): O2 + Reduced flavin + 9beta-stemod-13(17)-en-19-al <=> H2O + 2 H+ + Flavin + syn-Stemoden-19-oate
11. syn-stemod-13(17)-19-ol monooxygenase (rxn46519): O2 + Reduced flavin + 9beta-stemod-13(17)-en-19-ol <=> 2 H2O + H+ + Flavin + 9beta-stemod-13(17)-en-19-al
12. syn-stemod-13(17)-ene monooxygnease (rxn47703): O2 + Stemod-13(17)-ene + Reduced flavin <=> H2O + H+ + Flavin + 9beta-stemod-13(17)-en-19-ol

The MetaCyc pathway above is diterpene phytoalexins precursors biosynthesis.
Classes: Terpenoid Phytoalexin Biosynthesis; Phytoalexin Biosynthesis; Diterpenoid Biosynthesis; Terpenoid Biosynthesis; Secondary Metabolite Biosynthesis